rutin biosynthesis (MetaCyc pathway; reactions matched in BKMS-react)

- anthocyanidin 3-O-glucosyltransferase (EC 2.4.1.115); cinnamate beta-D-glucosyltransferase (EC 2.4.1.177) [Arabidopsis thaliana UGT84A1, UGT84A3, UGT84A4]; flavanone 7-O-beta-glucosyltransferase (EC 2.4.1.185) [Homo sapiens UGT3A2; Mus musculus Ugt3a2]; phenol beta-glucosyltransferase (EC 2.4.1.35); phlorizin synthase (EC 2.4.1.357); NDP-glycosyltransferase (EC 2.4.1.384) [Bacillus subtilis subsp. subtilis str. 168 yjiC]; flavonol 3-O-glucosyltransferase (EC 2.4.1.91) [Arabidopsis thaliana UGT71B1, UGT71C1, UGT71C4, UGT71D1, UGT73B3, UGT73B4, UGT73B5, UGT78D2, UGT76E12, UGT89B1]: UDPglucose + quercetin = UDP + quercetin 3-O-glucoside
   note: flavonol 3-O-glucosyltransferase; natural substrates
   ids: KEGG R02158; MetaCyc RXN1F-462; SABIO-RK 13061; BRENDA BS323087,BS445961
- anthocyanidin synthase (EC 1.14.20.4) [Arabidopsis thaliana LDOX]; flavonol synthase (EC 1.14.20.6) [Arabidopsis thaliana FLS1, FLS3, FLS4, FLS5, FLS6]: (2R,3R)-trans-dihydroquercetin + 2-oxoglutarate + O2 = quercetin + succinate + CO2 + H2O
   note: flavonol synthase; natural substrates
   ids: KEGG R02160; MetaCyc RXN-527; SABIO-RK 2139; BRENDA BS371257,BS373098
- flavonol-3-O-glucoside L-rhamnosyltransferase (EC 2.4.1.159); hesperetin 7-O-glucoside 6''-O-rhamnosyltransferase (EC 2.4.1.B53): UDP-L-rhamnose + quercetin 3-O-beta-D-glucoside = UDP + quercetin 3-O-[alpha-L-rhamnosyl-(1->6)-beta-D-glucoside]
   note: flavonol-3-O-glucoside L-rhamnosyltransferase; natural substrates
   ids: KEGG R04900; MetaCyc RXN-8449; BRENDA BS424293
Gene names in square brackets are Swiss-Prot proteins with that EC number.